bromuconazole
Chrysemys picta, Comparative Toxicogenomics Database, MeSH C573694

Interactions in context:
- bromuconazole inhibits the reaction [[6-fluorotestosterone co-treated with Norgestrel] binds to and results in increased activity of AR protein] (PMID 33049310)
- bromuconazole binds to and results in increased activity of ESR1 protein (PMID 33049310)
- bromuconazole binds to and results in increased activity of THRA protein (PMID 33049310)
